glycine betaine (Homo sapiens): relations recorded in Recon X
These relations were computed from reaction records, so a cited paper may support only one of the underlying steps.

glycine betaine is produced from betaine aldehyde [PMID 7646513, 10505788, 15321791, 20207735].
glycine betaine is used to produce L-methionine [PMID 9281325]; N,N-dimethylglycine [PMID 9281325]; betaine aldehyde [PMID 7646513, 10505788].
glycine betaine reacts with L-homocysteine [PMID 9281325].